BTLA: innate immunity interactions
Curated in InnateDB. Organism: Homo sapiens.

- BTLA interacts with PTPN11 (physical association). anti tag coimmunoprecipitation, T cell, T-lymphocyte cell line, PMID 12796776; affinity chromatography technology, PMID 12796776